schematic representation of various stages of carcinogenesis
Deciphering the cancer chemopreventive potential of phytochemicals: an integrative perspective on molecular targets and signaling networks. Sandeep Kaur, et al. Cancer Cell Int. 2026;26(NA). PMC12990569, F1

(A) schematic representation of various stages of carcinogenesis. (B) modulatory effect of phytoconstituents on Nrf2/Keap1 signaling pathway. (C) biomodulatory effect of chemopreventive agents on the carcinogen-activating phase I and phase II enzymes
